sulfide oxidation (hydrogen sulfide catabolism) (Dmel)
Organism: Drosophila melanogaster
Type: Gene Ontology causal activity model

Activities:
1. glutathione-dependent sulfide quinone oxidoreductase activity, enabled by Sqor [sequence similarity: GO_REF:0000024]
   glutathionate(1-) + hydrosulfide => S-sulfanylglutathionate(1-) [GO_REF:0000024]
   occurs in: mitochondrion [GO_REF:0000033]
   part of: sulfide oxidation [GO_REF:0000024]
2. sulfur dioxygenase activity, enabled by CG30022 [sequence similarity: GO_REF:0000024]
   S-sulfanylglutathionate(1-) => sulfite + glutathionate(1-) [GO_REF:0000024]
   occurs in: mitochondrion [GO_REF:0000024]
   part of: sulfide oxidation [GO_REF:0000024]
3. sulfate transmembrane transporter activity, enabled by Dic1 [direct assay: PMID 21130726]
   sulfite => sulfite [PMID 21130726]
   occurs in: mitochondrion [PMID 21130726]
   part of: sulfate transmembrane transport [PMID 21130726]
4. sulfite oxidase activity, enabled by shop [direct assay: PMID 30158546]
   sulfite => sulfate [PMID 30158546]
   occurs in: mitochondrial intermembrane space [PMID 30158546]
   part of: sulfide oxidation [PMID 38416643]

Gene products: CG30022, Dic1, Sqor, shop